A drug

Properties
Source: Trigonella foenum-graecum
Component: Trigonelline, Choline, Thiamine, Protein, Mucilaginous

Efficacy
Intestinal regulator

The drug described above: Fenugreek seed
KEGG drug D09135

Classification
Risk category of Japanese OTC drugs > Third-class OTC drugs > Crude drugs > Fenugreek seed
Crude drugs > Dicot plants: rosids > Fabaceae (pea family)

Comment
Fabaceae (pea family) Fenugreek seed

Cross-references
PubChem: 96025815
